Curated chemical-gene interactions, Comparative Toxicogenomics Database
Organism: Danio rerio

The compound results in increased expression of mRNA:
- ahr2, CRH, cyp1a, dio1, dio2, hhex, kdr, neurog1, NKX2.1, pax8, thraa, thrb, tshba, ttr, ugt1ab, vegfaa (PMID 34635929)

The compound results in decreased expression of mRNA:
- aldh2.1, ldha (PMID 34635929)

The compound results in decreased activity of protein:
- ache (PMID 34635929)

The compound affects the expression of mRNA:
- tg (PMID 34635929)

Effects on cell and tissue processes:
- the compound affects embryo development, in Embryo, Nonmammalian, Spine (PMID 34635929)
- the compound affects embryo development, in Embryo, Nonmammalian, Pericardium (PMID 34635929)
- the compound affects larval behavior, in Embryo, Nonmammalian (PMID 34635929)
- the compound affects larval development, in Embryo, Nonmammalian (PMID 34635929)
- the compound affects multicellular organismal locomotion, in Embryo, Nonmammalian (PMID 34635929)
- the compound affects norepinephrine metabolic process, in Embryo, Nonmammalian (PMID 34635929)
- [the compound affects norepinephrine metabolic process] which results in increased abundance of Norepinephrine, in Embryo, Nonmammalian (PMID 34635929)
- the compound affects serotonin metabolic process, in Embryo, Nonmammalian (PMID 34635929)
- [the compound affects serotonin metabolic process] which results in increased abundance of Serotonin, in Embryo, Nonmammalian (PMID 34635929)
- the compound affects thyroid hormone metabolic process, in Body Regions (PMID 34635929)
- [the compound affects thyroid hormone metabolic process] which results in decreased abundance of Thyroxine, in Body Regions (PMID 34635929)
- [the compound affects thyroid hormone metabolic process] which results in decreased abundance of Triiodothyronine, in Body Regions (PMID 34635929)

Compound: thifluzamide (MeSH C494892)
